Signed pathway graph from BioCarta. Organism: Homo sapiens.

- RECK inhibits (-) MMP2 0-0; proMMP-9
- RECK suppresses (-) degradation (process)
- proMMP-9 activates or gives rise to (+) MMP9 0-0
- MMP9 0-0 promotes (+) degradation (process)
- TIMP2 is released or formed from TIMP2/ProMMP-2
- TIMP2 suppresses (-) degradation (process)
- ECM promotes (+) degradation (process)
- ProMMP-2 is released or formed from RECK, MMP14, TIMP2/ProMMP-2
- ProMMP-2 activates or gives rise to (+) MMP2 0-0
- MMP2 0-0 promotes (+) degradation (process)
- TIMP1 suppresses (-) degradation (process)
- TIMP3 suppresses (-) degradation (process)
- TIMP4 suppresses (-) degradation (process)

Genes (9): MMP14, MMP2, MMP9, MMRN1, RECK, TIMP1, TIMP2, TIMP3, TIMP4

Pathway: inhibition of matrix metalloproteinases